Pathway figure: Published molecular mechanisms of ferroptosis in breast cancer
Paper: Targeting ferroptosis in breast cancer. Zhaoqing Li, et al. Biomark Res. 2020;8:58. PMC7643412, F3
Candidate Homo sapiens genes, from OCR of the figure and alias matching: RIPK1, MTDH, RIPK3, EIF2A, MLKL, ATF4, CHAC1, GSS, STAT3, GPX4, SRC, GCH1, SLC7A11

Caption: Published molecular mechanisms of ferroptosis in breast cancer. Based on the overview described in Fig. , some specific mechanisms are proposed in breast cancer. Low cell density triggers increased catabolism of neutral triglycerides from lipid droplets via ATGL to channel fatty acids to mitochondria for β-oxidation, producing ROS. A low cell density induces depletion of GSH via the RIPK1/RIPK3/MLKL/CHAC1 pathway. GSH is also inhibited by cystine deprivation via both a direct decrease in synthesis and the GCN2/eIF2α/ATF4/CHAC1 pathway. Activation of the RIPK1/RIPK3/MLKL pathway also induces mitochondrial fragmentation and ROS production, which could be suppressed by the mitochondrial ROS scavenger Necrox-5 and RIPK1 inhibitor Nec-1. Cellular ROS attack PUFA-PL to produce lipid ROS in the presence of LOXs and Fe2+, and the lipid ROS further induce ferroptosis. MTDH enhances the ability of cells to use intracellular glutamate to maintain respiratory chain activity. Cellular ROS can be reduced by NAC and trolox, and lipid ROS can be reduced by ubiquinol, GCH1/BH4, liproxstatin-1 and GPX4. GPX4 is inhibited by ECM detachment or a low density of cells, MTDH and inhibitors such as SAS, (1S, 3R) RSL3, ML162 and ML210. SAS also inhibits DMT1 and system xc-. The integrin α6β4 sustains GPX4 expression via Src and suppresses ACLS4 via Src and STAT3. Additionally, α6β4 attenuates the effect of erastin on xCT. The adhesion protein PVRL4 is necessary for α6β4 to exert its anti-ferroptotic function. The antiporter xCT is inhibited by erastin, SAS, sorafenib and MTDH. E2 upregulates expression of TFRC and secretion of transferrin, while ERα suppresses expression of TFRC. Administration of siramesine and lapatinib increases TFRC and decreases FPN1 expression, thus elevating the level of intracellular iron
